MNXR166515: lipid IVA 4-amino-4-deoxy-L-arabinosyltransferase

Reaction: 4-amino-4-deoxy-alpha-L-arabinopyranosyl di-trans,octa-cis-undecaprenyl phosphate (MNXM1365325) + lipid A (E. coli) (MNXM4655) = di-trans,octa-cis-undecaprenyl phosphate (MNXM1372532) + beta-L-Ara4N-lipid A (E. coli) (MNXM163322)
Mass and charge balanced.
Compounds:
- 4-amino-4-deoxy-alpha-L-arabinopyranosyl di-trans,octa-cis-undecaprenyl phosphate (MNXM1365325; chebi:60463), C60H100NO7P, charge 0, SMILES CC(C)=CCC/C(C)=C/CC/C(C)=C/CC/C(C)=C\CC/C(C)=C\CC/C(C)=C\CC/C(C)=C\CC/C(C)=C\CC/C(C)=C\CC/C(C)=C\CC/C(C)=C\COP(=O)([O-])O[C@@H]1OC[C@H]([NH3+])[C@H](O)[C@H]1O
- lipid A (E. coli) (MNXM4655; chebi:134257), C94H174N2O25P2, charge -4, SMILES CCCCCCCCCCCCCC(=O)O[C@H](CCCCCCCCCCC)CC(=O)O[C@@H]1[C@@H](NC(=O)C[C@@H](CCCCCCCCCCC)OC(=O)CCCCCCCCCCC)[C@H](OC[C@H]2O[C@H](OP(=O)([O-])[O-])[C@H](NC(=O)C[C@H](O)CCCCCCCCCCC)[C@@H](OC(=O)C[C@H](O)CCCCCCCCCCC)[C@@H]2O)O[C@H](CO)[C@H]1OP(=O)([O-])[O-]
- di-trans,octa-cis-undecaprenyl phosphate (MNXM1372532; chebi:60392), C55H89O4P, charge -2, SMILES CC(C)=CCC/C(C)=C/CC/C(C)=C/CC/C(C)=C\CC/C(C)=C\CC/C(C)=C\CC/C(C)=C\CC/C(C)=C\CC/C(C)=C\CC/C(C)=C\CC/C(C)=C\COP(=O)([O-])[O-]
- beta-L-Ara4N-lipid A (E. coli) (MNXM163322; chebi:134259), C99H185N3O28P2, charge -2, SMILES CCCCCCCCCCCCCC(=O)O[C@H](CCCCCCCCCCC)CC(=O)O[C@@H]1[C@@H](NC(=O)C[C@@H](CCCCCCCCCCC)OC(=O)CCCCCCCCCCC)[C@H](OC[C@H]2O[C@H](OP(=O)([O-])[O-])[C@H](NC(=O)C[C@H](O)CCCCCCCCCCC)[C@@H](OC(=O)C[C@H](O)CCCCCCCCCCC)[C@@H]2O)O[C@H](CO)[C@H]1OP(=O)([O-])O[C@H]1OC[C@H]([NH3+])[C@H](O)[C@H]1O
EC numbers: 2.4.2.43 (lipid IVA 4-amino-4-deoxy-L-arabinosyltransferase)

The same reaction in each source database:
- Rhea 27730: 4-amino-4-deoxy-alpha-L-arabinopyranosyl di-trans,octa-cis-undecaprenyl phosphate + lipid A (E. coli) = beta-L-Ara4N-lipid A (E. coli) + di-trans,octa-cis-undecaprenyl phosphate
